OptFlux repository model iCyp752: Reactions with no subsystem (part 1 of 2)
Organism: an organism that the file does not name
264 reactions and 155 genes.

1. L-erythro-4-Hydroxyglutamate:2-oxoglutarate aminotransferase (rxn02339), EC 2.6.1.1
   2-Oxoglutarate + 4-Hydroxy-L-glutamate => L-Glutamate + 4-Hydroxy-2-oxoglutarate  (cytosol)
   Genes: PCC8801_1196 or PCC8801_2331

2. 10-Formyltetrahydrofolate:L-glutamate ligase (ADP-forming) (rxn01210), EC 6.3.2.17
   L-Glutamate + ATP + 10-Formyltetrahydrofolate => H+ + ADP + Phosphate + 10-Formyl-THF-L-glutamate  (cytosol)
   Genes: ((PCC8801_0569 and PCC8801_0568 and PCC8801_0567) and (PCC8801_2013)) or ((PCC8801_0569 and PCC8801_0568 and PCC8801_0567) and (PCC8801_3841))

3. glutamate-5-semialdehyde dehydrogenase (rxn09412), EC 1.2.1.41
   NADH + L-Glutamyl 5-phosphate => NAD + Phosphate + L-Glutamate5-semialdehyde  (cytosol)
   Genes: (PCC8801_2022) or (PCC8801_1762)

4. D1-pyrroline-5-carboxylate dehydrogenase, mitochondrial (rxn09487), EC 1.5.1.12
   H2O + NADP + L-Glutamate5-semialdehyde => L-Glutamate + 2 H+ + NADPH  (cytosol)
   Genes: PCC8801_0117

5. Carbonic acid hydro-lyase (CA), EC 4.2.1.1
   H+ + H2CO3 <=> H2O + CO2  (carboxysome)
   Genes: PCC8801_4126 or PCC8801_3166 or PCC8801_4248

6. citrate hydro-lyase (rxn00973), EC 4.2.1.3
   Citrate <=> Isocitrate  (cytosol)
   Genes: PCC8801_1881

7. cytosine 5-methyltransferase (rxn09888), EC 2.1.1.37
   S-Adenosyl-L-methionine + Cytosine <=> H+ + S-Adenosyl-homocysteine + 5-Methylcytosine  (cytosol)
   Genes: PCC8801_2793 or PCC8801_0084 or PCC8801_0989

8. precorrin-6Y C5,15-methyltransferase (decarboxylating) (rxn04051), EC 2.1.1.132
   2 S-Adenosyl-L-methionine + Cobalt-precorrin 6B <=> H+ + CO2 + 2 S-Adenosyl-homocysteine + Cobalt-precorrin 8  (cytosol)
   Genes: PCC8801_1478

9. precorrin-5 C1-methyltransferase (rxn04049), EC 2.1.1.-
   H2O + S-Adenosyl-L-methionine + Cobalt-precorrin 5 <=> 2 H+ + S-Adenosyl-homocysteine + Acetaldehyde + Cobalt-precorrin 6  (cytosol)
   Genes: PCC8801_2376 or PCC8801_2205 or PCC8801_2363 or PCC8801_2084 or PCC8801_2496

10. S-Adenosyl-L-methionine:protein-L-isoaspartate O-methyltransferase (rxn06614), EC 2.1.1.77
   S-Adenosyl-L-methionine + Protein L-isoaspartate <=> S-Adenosyl-homocysteine + Protein L-isoaspartate methyl ester  (cytosol)
   Genes: PCC8801_3760

11. S-Adenosyl-L-methionine:tRNA (guanine-N1-)-methyltransferase (rxn11548), EC 2.1.1.31
   S-Adenosyl-L-methionine + tRNA guanine <=> H+ + S-Adenosyl-homocysteine + tRNA containing N1-methylguanine  (cytosol)
   Genes: PCC8801_0958

12. S-Adenosyl-L-methionine:tRNA (guanine-N7-)-methyltransferase (rxn11550), EC 2.1.1.33
   S-Adenosyl-L-methionine + tRNA guanine <=> S-Adenosyl-homocysteine + tRNA containing N7-methylguanine  (cytosol)
   Genes: PCC8801_3825

13. Hexadecanoyl-ACP desaturase (n-C16:0ACP -> n-C16:1ACP) (DESAT161_ACP), EC 1.14.19.2
   H+ + NADPH + O2 + hexadecanoyl-acp => 2 H2O + NADP + Hexadecenoyl-ACP  (cytosol)
   Genes: PCC8801_0640

14. 1-hexadec-7-enoyl-sn-glycerol 3-phosphate O-acyltransferase (n-C16:1) (rxn08087), EC 2.3.1.51
   Hexadecenoyl-ACP + 1-hexadec-9-enoyl-sn-glycerol 3-phosphate => ACP + 1,2-dihexadec-9-enoyl-sn-glycerol 3-phosphate  (cytosol)
   Genes: PCC8801_1274

15. Hexadecenoyl-ACP reductase (rxnAAred), EC 1.2.1.80
   NADH + H+ + Hexadecenoyl-ACP <=> NAD + ACP + cis11hdl  (cytosol)
   Genes: PCC8801_0872

16. Hexadecenal Decarbonylase (rxnAlDca), EC 4.1.99.5
   2 H+ + 2 NADPH + O2 + cis11hdl <=> H2O + 2 NADP + Formate + Pentadecane  (cytosol)
   Genes: PCC8801_0455

17. Octadecanal Decarbonylase (rxnAlDcahep), EC 4.1.99.5
   2 H+ + 2 NADPH + O2 + Octadecanal <=> H2O + 2 NADP + Formate + Heptadecane  (cytosol)
   Genes: PCC8801_0455

18. UDP-2,3-bis(3-hydroxytetradecanoyl)glucosamine  acyl transferase (UGSAT)
   H+ + ACP + UDP-2,3-bis(3-hydroxytetradecanoyl)glucosamine <=> HMA + UDP-3-O-(beta-hydroxymyristoyl)-D-glucosamine  (cytosol)
   Genes: PCC8801_1516

19. Octadecanyl-ACP reductase (rxnAAredhep), EC 1.2.1.80
   NADH + H+ + Stearoyl-[acyl-carrier protein] <=> NAD + ACP + Octadecanal  (cytosol)
   Genes: PCC8801_0872

20. CDP-diacylglycerol synthetase (n-C16:1) (rxn08310), EC 2.7.7.41
   CTP + 1,2-dihexadec-9-enoyl-sn-glycerol 3-phosphate => PPi + CDP-1,2-dihexadec-9-enoylglycerol  (cytosol)
   Genes: PCC8801_2232

21. Phosphatidylglycerol synthase (n-C16:1) (rxn09112), EC 2.7.8.5
   Glycerol-3-phosphate + CDP-1,2-dihexadec-9-enoylglycerol => CMP + Phosphatidylglycerophosphate dihexadec-9-enoyl  (cytosol)
   Genes: PCC8801_3833

22. phosphatidylglycerol phosphate phosphatase (n-C16:1) (rxn09105), EC 3.1.3.27
   H2O + Phosphatidylglycerophosphate dihexadec-9-enoyl => H+ + Phosphate + Phosphatidylglycerol dihexadec-9-enoyl  (cytosol)
   Genes: PCC8801_0746

23. Biomass Formation Dark Phase
   30 H2O + 0.01592 NAD + 0.0005083 NADH + 30.1208 ATP + 0.001715 AMP + 1.286e-05 NADP + 0.0007349 NADPH + 0.14358 L-Alanyl-tRNA + 0.0727646 Asn-tRNA(Asn) + 0.0742772 L-Aspartyl-tRNA(Asp) + 0.01531 UDP-glucose + 0.120776 UTP + 0.074024 CTP + 0.033728 TTP + 0.003736 Acetyl-CoA + 0.008573 CoA + 0.0504848 L-Arginyl-tRNA + 0.0765566 L-Prolyl-tRNA(Pro) + 0.001041 FAD + 0.001408 Succinyl-CoA + 0.0160947 L-Cysteinyl-tRNA(Cys) + 0.0260067 L-Methionyl-tRNA + 0.001076 10-Formyltetrahydrofolate + 0.074024 GTP + 0.001076 5-10-Methylenetetrahydrofolate + 0.0695168 Gln-tRNA(Gln) + 0.0878717 L-Glutamyl-tRNA-Glu + 0.166772 Glycyl-tRNA(Gly) + 0.118381 L-Seryl-tRNA(Ser) + 0.0942921 L-Threonyl-tRNA(Thr) + 0.0238794 L-Histidyl-tRNA(His) + 0.000108673 1,2-Diacyl-3-beta-D-galactosyl-sn-glycerol (n-C14) + 2.2416e-05 Digalactosyl-diacylglycerol(n-C14) + 0.000999789 1,2-Diacyl-3-beta-D-galactosyl-sn-glycerol (n-C16) + 0.000206227 Digalactosyl-diacylglycerol(n-C16) + 0.000152142 1,2-Diacyl-3-beta-D-galactosyl-sn-glycerol (n-C16:1) + 3.13824e-05 Digalactosyl-diacylglycerol(n-C16:1) + 2.17345e-05 1,2-Diacyl-3-beta-D-galactosyl-sn-glycerol (n-C18:0) + 4.4832e-06 Digalactosyl-diacylglycerol(n-C18:0) + 8.69382e-05 1,2-Diacyl-3-beta-D-galactosyl-sn-glycerol (n-C18:1) + 1.79328e-05 Digalactosyl-diacylglycerol(n-C18:1) + 0.000108673 1,2-Diacyl-3-beta-D-galactosyl-sn-glycerol (n-C18:2) + 2.2416e-05 Digalactosyl-diacylglycerol(n-C18:2) + 0.000695505 1,2-Diacyl-3-beta-D-galactosyl-sn-glycerol (n-C18:3) + 0.000143462 Digalactosyl-diacylglycerol(n-C18:3) + 2.97684e-05 Phosphatidylglycerol (dioctadec-9-12-dienoyl, n-C18:2) + 0.000190518 Phosphatidylglycerol (dioctadec-9-12-15-trienoyl, n-C18:3) + 2.97684e-05 Phosphatidylglycerol ditetradecanoyl + 0.00027387 Phosphatidylglycerol dihexadecanoyl + 4.16758e-05 Phosphatidylglycerol dihexadec-9-enoyl + 5.95369e-06 Phosphatidylglycerol dioctadecanoyl + 2.38147e-05 Phosphatidylglycerol dioctadec-11-enoyl + 0.0746985 L-Lysyl-tRNA + 0.292671 dTDP-rhamnose + 0.000580869 Chlorophyll a + 0.000308517 (3Z)-Phycocyanobilin + 0.033728 dATP + 0.020672 dCTP + 0.020672 dGTP + 0.4114 Glycogen + 0.0354079 L-Tyrosyl-tRNA(Tyr) + 0.0488713 L-Phenylalanyl-tRNA(Phe) + 0.013654 L-Tryptophanyl-tRNA(Trp) + 0.111643 L-Isoleucyl-tRNA(Ile) + 0.164565 L-Leucyl-tRNA + 0.101207 L-Valyl-tRNA(Val) + 0.000657139 beta-Carotene + 0.000310088 Zeaxanthin + 0.000232391 (3R,2'S)-Myxol 2'-(2,4-di-O-methyl-alpha-L-fucoside) + 0.08798 Cyanophycin dimer + 1.84708e-05 Sulfoquinovosyldiacylglycerol (n-C14:0) + 0.000169931 Sulfoquinovosyldiacylglycerol (n-C16:0) + 2.58591e-05 Sulfoquinovosyldiacylglycerol (n-C16:1) + 3.69415e-06 Sulfoquinovosyldiacylglycerol (n-C18:0) + 1.47766e-05 Sulfoquinovosyldiacylglycerol (n-C18:1) + 1.84708e-05 Sulfoquinovosyldiacylglycerol (n-C18:2) + 0.000118213 Sulfoquinovosyldiacylglycerol (n-C18:3) + 0.000320229 Echinenone => 30 ADP + 30 Phosphate + 0.14358 tRNA(Ala) + 0.0727646 tRNA(Asn) + 0.0742772 tRNA(Asp) + 0.0504848 tRNA(Arg) + 0.0765566 tRNA(Pro) + 0.0160947 tRNA(Cys) + 0.0260067 tRNA(Met) + 0.0695168 tRNA(Gln) + 0.0878717 tRNA-Glu + 0.166772 tRNA(Gly) + 0.118381 tRNA(Ser) + 0.0942921 tRNA(Thr) + 0.0238794 tRNA(His) + 0.0746985 tRNA(Lys) + 0.0354079 tRNA(Tyr) + 0.0488713 tRNA(Phe) + 0.013654 tRNA(Trp) + 0.111643 tRNA(Ile) + 0.164565 tRNA(Leu) + 0.101207 tRNA(Val)  (cytosol)

24. Lysyl-tRNA synthetase (rxn08857), EC 6.1.1.6
   ATP + L-Lysine + tRNA(Lys) => PPi + AMP + L-Lysyl-tRNA  (cytosol)
   Genes: PCC8801_0856

25. Biomass Formation Dark Phase
   30 H2O + 0.01592 NAD + 0.0005083 NADH + 30.1208 ATP + 0.001715 AMP + 1.286e-05 NADP + 0.0007349 NADPH + 0.273906 L-Alanyl-tRNA + 0.138812 Asn-tRNA(Asn) + 0.141698 L-Aspartyl-tRNA(Asp) + 0.01531 UDP-glucose + 0.120776 UTP + 0.074024 CTP + 0.033728 TTP + 0.003736 Acetyl-CoA + 0.008573 CoA + 0.0963094 L-Arginyl-tRNA + 0.146046 L-Prolyl-tRNA(Pro) + 0.001041 FAD + 0.001408 Succinyl-CoA + 0.0307037 L-Cysteinyl-tRNA(Cys) + 0.0496129 L-Methionyl-tRNA + 0.001076 10-Formyltetrahydrofolate + 0.074024 GTP + 0.001076 5-10-Methylenetetrahydrofolate + 0.132617 Gln-tRNA(Gln) + 0.167632 L-Glutamyl-tRNA-Glu + 0.318149 Glycyl-tRNA(Gly) + 0.225835 L-Seryl-tRNA(Ser) + 0.17988 L-Threonyl-tRNA(Thr) + 0.0455546 L-Histidyl-tRNA(His) + 0.000108673 1,2-Diacyl-3-beta-D-galactosyl-sn-glycerol (n-C14) + 2.2416e-05 Digalactosyl-diacylglycerol(n-C14) + 0.000999789 1,2-Diacyl-3-beta-D-galactosyl-sn-glycerol (n-C16) + 0.000206227 Digalactosyl-diacylglycerol(n-C16) + 0.000152142 1,2-Diacyl-3-beta-D-galactosyl-sn-glycerol (n-C16:1) + 3.13824e-05 Digalactosyl-diacylglycerol(n-C16:1) + 2.17345e-05 1,2-Diacyl-3-beta-D-galactosyl-sn-glycerol (n-C18:0) + 4.4832e-06 Digalactosyl-diacylglycerol(n-C18:0) + 8.69382e-05 1,2-Diacyl-3-beta-D-galactosyl-sn-glycerol (n-C18:1) + 1.79328e-05 Digalactosyl-diacylglycerol(n-C18:1) + 0.000108673 1,2-Diacyl-3-beta-D-galactosyl-sn-glycerol (n-C18:2) + 2.2416e-05 Digalactosyl-diacylglycerol(n-C18:2) + 0.000695505 1,2-Diacyl-3-beta-D-galactosyl-sn-glycerol (n-C18:3) + 0.000143462 Digalactosyl-diacylglycerol(n-C18:3) + 2.97684e-05 Phosphatidylglycerol (dioctadec-9-12-dienoyl, n-C18:2) + 0.000190518 Phosphatidylglycerol (dioctadec-9-12-15-trienoyl, n-C18:3) + 2.97684e-05 Phosphatidylglycerol ditetradecanoyl + 0.00027387 Phosphatidylglycerol dihexadecanoyl + 4.16758e-05 Phosphatidylglycerol dihexadec-9-enoyl + 5.95369e-06 Phosphatidylglycerol dioctadecanoyl + 2.38147e-05 Phosphatidylglycerol dioctadec-11-enoyl + 0.142502 L-Lysyl-tRNA + 0.292671 dTDP-rhamnose + 0.00119755 Chlorophyll a + 0.000911914 (3Z)-Phycocyanobilin + 0.033728 dATP + 0.020672 dCTP + 0.020672 dGTP + 0.4114 Glycogen + 0.0675473 L-Tyrosyl-tRNA(Tyr) + 0.0932313 L-Phenylalanyl-tRNA(Phe) + 0.0260477 L-Tryptophanyl-tRNA(Trp) + 0.21298 L-Isoleucyl-tRNA(Ile) + 0.31394 L-Leucyl-tRNA + 0.193071 L-Valyl-tRNA(Val) + 0.000864265 beta-Carotene + 0.000407825 Zeaxanthin + 0.000305639 (3R,2'S)-Myxol 2'-(2,4-di-O-methyl-alpha-L-fucoside) + 0.08798 Cyanophycin dimer + 1.84708e-05 Sulfoquinovosyldiacylglycerol (n-C14:0) + 0.000169931 Sulfoquinovosyldiacylglycerol (n-C16:0) + 2.58591e-05 Sulfoquinovosyldiacylglycerol (n-C16:1) + 3.69415e-06 Sulfoquinovosyldiacylglycerol (n-C18:0) + 1.47766e-05 Sulfoquinovosyldiacylglycerol (n-C18:1) + 1.84708e-05 Sulfoquinovosyldiacylglycerol (n-C18:2) + 0.000118213 Sulfoquinovosyldiacylglycerol (n-C18:3) + 0.000421163 Echinenone => 30 ADP + 30 Phosphate + 0.273906 tRNA(Ala) + 0.138812 tRNA(Asn) + 0.141698 tRNA(Asp) + 0.0963094 tRNA(Arg) + 0.146046 tRNA(Pro) + 0.0307037 tRNA(Cys) + 0.0496129 tRNA(Met) + 0.132617 tRNA(Gln) + 0.167632 tRNA-Glu + 0.318149 tRNA(Gly) + 0.225835 tRNA(Ser) + 0.17988 tRNA(Thr) + 0.0455546 tRNA(His) + 0.142502 tRNA(Lys) + 0.0675473 tRNA(Tyr) + 0.0932313 tRNA(Phe) + 0.0260477 tRNA(Trp) + 0.21298 tRNA(Ile) + 0.31394 tRNA(Leu) + 0.193071 tRNA(Val)  (cytosol)

26. Biomass Formation Light Phase
   30 H2O + 0.01592 NAD + 0.0005083 NADH + 30.1208 ATP + 0.001715 AMP + 1.286e-05 NADP + 0.0007349 NADPH + 0.14358 L-Alanyl-tRNA + 0.0727646 Asn-tRNA(Asn) + 0.0742772 L-Aspartyl-tRNA(Asp) + 0.01531 UDP-glucose + 0.120776 UTP + 0.074024 CTP + 0.033728 TTP + 0.003736 Acetyl-CoA + 0.008573 CoA + 0.0504848 L-Arginyl-tRNA + 0.0765566 L-Prolyl-tRNA(Pro) + 0.001041 FAD + 0.001408 Succinyl-CoA + 0.0160947 L-Cysteinyl-tRNA(Cys) + 0.0260067 L-Methionyl-tRNA + 0.001076 10-Formyltetrahydrofolate + 0.074024 GTP + 0.001076 5-10-Methylenetetrahydrofolate + 0.0695168 Gln-tRNA(Gln) + 0.0878717 L-Glutamyl-tRNA-Glu + 0.166772 Glycyl-tRNA(Gly) + 0.118381 L-Seryl-tRNA(Ser) + 0.0942921 L-Threonyl-tRNA(Thr) + 0.0238794 L-Histidyl-tRNA(His) + 0.000108673 1,2-Diacyl-3-beta-D-galactosyl-sn-glycerol (n-C14) + 2.2416e-05 Digalactosyl-diacylglycerol(n-C14) + 0.000999789 1,2-Diacyl-3-beta-D-galactosyl-sn-glycerol (n-C16) + 0.000206227 Digalactosyl-diacylglycerol(n-C16) + 0.000152142 1,2-Diacyl-3-beta-D-galactosyl-sn-glycerol (n-C16:1) + 3.13824e-05 Digalactosyl-diacylglycerol(n-C16:1) + 2.17345e-05 1,2-Diacyl-3-beta-D-galactosyl-sn-glycerol (n-C18:0) + 4.4832e-06 Digalactosyl-diacylglycerol(n-C18:0) + 8.69382e-05 1,2-Diacyl-3-beta-D-galactosyl-sn-glycerol (n-C18:1) + 1.79328e-05 Digalactosyl-diacylglycerol(n-C18:1) + 0.000108673 1,2-Diacyl-3-beta-D-galactosyl-sn-glycerol (n-C18:2) + 2.2416e-05 Digalactosyl-diacylglycerol(n-C18:2) + 0.000695505 1,2-Diacyl-3-beta-D-galactosyl-sn-glycerol (n-C18:3) + 0.000143462 Digalactosyl-diacylglycerol(n-C18:3) + 2.97684e-05 Phosphatidylglycerol (dioctadec-9-12-dienoyl, n-C18:2) + 0.000190518 Phosphatidylglycerol (dioctadec-9-12-15-trienoyl, n-C18:3) + 2.97684e-05 Phosphatidylglycerol ditetradecanoyl + 0.00027387 Phosphatidylglycerol dihexadecanoyl + 4.16758e-05 Phosphatidylglycerol dihexadec-9-enoyl + 5.95369e-06 Phosphatidylglycerol dioctadecanoyl + 2.38147e-05 Phosphatidylglycerol dioctadec-11-enoyl + 0.0746985 L-Lysyl-tRNA + 0.292671 dTDP-rhamnose + 0.00102855 Chlorophyll a + 0.000806234 (3Z)-Phycocyanobilin + 0.033728 dATP + 0.020672 dCTP + 0.020672 dGTP + 0.4114 Glycogen + 0.0354079 L-Tyrosyl-tRNA(Tyr) + 0.0488713 L-Phenylalanyl-tRNA(Phe) + 0.013654 L-Tryptophanyl-tRNA(Trp) + 0.111643 L-Isoleucyl-tRNA(Ile) + 0.164565 L-Leucyl-tRNA + 0.101207 L-Valyl-tRNA(Val) + 0.000722704 beta-Carotene + 0.000341026 Zeaxanthin + 0.000255578 (3R,2'S)-Myxol 2'-(2,4-di-O-methyl-alpha-L-fucoside) + 0.08798 Cyanophycin dimer + 1.84708e-05 Sulfoquinovosyldiacylglycerol (n-C14:0) + 0.000169931 Sulfoquinovosyldiacylglycerol (n-C16:0) + 2.58591e-05 Sulfoquinovosyldiacylglycerol (n-C16:1) + 3.69415e-06 Sulfoquinovosyldiacylglycerol (n-C18:0) + 1.47766e-05 Sulfoquinovosyldiacylglycerol (n-C18:1) + 1.84708e-05 Sulfoquinovosyldiacylglycerol (n-C18:2) + 0.000118213 Sulfoquinovosyldiacylglycerol (n-C18:3) + 0.000352179 Echinenone => 30 ADP + 30 Phosphate + 0.14358 tRNA(Ala) + 0.0727646 tRNA(Asn) + 0.0742772 tRNA(Asp) + 0.0504848 tRNA(Arg) + 0.0765566 tRNA(Pro) + 0.0160947 tRNA(Cys) + 0.0260067 tRNA(Met) + 0.0695168 tRNA(Gln) + 0.0878717 tRNA-Glu + 0.166772 tRNA(Gly) + 0.118381 tRNA(Ser) + 0.0942921 tRNA(Thr) + 0.0238794 tRNA(His) + 0.0746985 tRNA(Lys) + 0.0354079 tRNA(Tyr) + 0.0488713 tRNA(Phe) + 0.013654 tRNA(Trp) + 0.111643 tRNA(Ile) + 0.164565 tRNA(Leu) + 0.101207 tRNA(Val)  (cytosol)

27. Biomass Formation Light Phase
   30 H2O + 0.01592 NAD + 0.0005083 NADH + 30.1208 ATP + 0.001715 AMP + 1.286e-05 NADP + 0.0007349 NADPH + 0.273906 L-Alanyl-tRNA + 0.138812 Asn-tRNA(Asn) + 0.141698 L-Aspartyl-tRNA(Asp) + 0.01531 UDP-glucose + 0.120776 UTP + 0.074024 CTP + 0.033728 TTP + 0.003736 Acetyl-CoA + 0.008573 CoA + 0.0963094 L-Arginyl-tRNA + 0.146046 L-Prolyl-tRNA(Pro) + 0.001041 FAD + 0.001408 Succinyl-CoA + 0.0307037 L-Cysteinyl-tRNA(Cys) + 0.0496129 L-Methionyl-tRNA + 0.001076 10-Formyltetrahydrofolate + 0.074024 GTP + 0.001076 5-10-Methylenetetrahydrofolate + 0.132617 Gln-tRNA(Gln) + 0.167632 L-Glutamyl-tRNA-Glu + 0.318149 Glycyl-tRNA(Gly) + 0.225835 L-Seryl-tRNA(Ser) + 0.17988 L-Threonyl-tRNA(Thr) + 0.0455546 L-Histidyl-tRNA(His) + 0.000108673 1,2-Diacyl-3-beta-D-galactosyl-sn-glycerol (n-C14) + 2.2416e-05 Digalactosyl-diacylglycerol(n-C14) + 0.000999789 1,2-Diacyl-3-beta-D-galactosyl-sn-glycerol (n-C16) + 0.000206227 Digalactosyl-diacylglycerol(n-C16) + 0.000152142 1,2-Diacyl-3-beta-D-galactosyl-sn-glycerol (n-C16:1) + 3.13824e-05 Digalactosyl-diacylglycerol(n-C16:1) + 2.17345e-05 1,2-Diacyl-3-beta-D-galactosyl-sn-glycerol (n-C18:0) + 4.4832e-06 Digalactosyl-diacylglycerol(n-C18:0) + 8.69382e-05 1,2-Diacyl-3-beta-D-galactosyl-sn-glycerol (n-C18:1) + 1.79328e-05 Digalactosyl-diacylglycerol(n-C18:1) + 0.000108673 1,2-Diacyl-3-beta-D-galactosyl-sn-glycerol (n-C18:2) + 2.2416e-05 Digalactosyl-diacylglycerol(n-C18:2) + 0.000695505 1,2-Diacyl-3-beta-D-galactosyl-sn-glycerol (n-C18:3) + 0.000143462 Digalactosyl-diacylglycerol(n-C18:3) + 2.97684e-05 Phosphatidylglycerol (dioctadec-9-12-dienoyl, n-C18:2) + 0.000190518 Phosphatidylglycerol (dioctadec-9-12-15-trienoyl, n-C18:3) + 2.97684e-05 Phosphatidylglycerol ditetradecanoyl + 0.00027387 Phosphatidylglycerol dihexadecanoyl + 4.16758e-05 Phosphatidylglycerol dihexadec-9-enoyl + 5.95369e-06 Phosphatidylglycerol dioctadecanoyl + 2.38147e-05 Phosphatidylglycerol dioctadec-11-enoyl + 0.142502 L-Lysyl-tRNA + 0.292671 dTDP-rhamnose + 0.00196981 Chlorophyll a + 0.00144372 (3Z)-Phycocyanobilin + 0.033728 dATP + 0.020672 dCTP + 0.020672 dGTP + 0.4114 Glycogen + 0.0675473 L-Tyrosyl-tRNA(Tyr) + 0.0932313 L-Phenylalanyl-tRNA(Phe) + 0.0260477 L-Tryptophanyl-tRNA(Trp) + 0.21298 L-Isoleucyl-tRNA(Ile) + 0.31394 L-Leucyl-tRNA + 0.193071 L-Valyl-tRNA(Val) + 0.000961122 beta-Carotene + 0.00045353 Zeaxanthin + 0.000339892 (3R,2'S)-Myxol 2'-(2,4-di-O-methyl-alpha-L-fucoside) + 0.08798 Cyanophycin dimer + 1.84708e-05 Sulfoquinovosyldiacylglycerol (n-C14:0) + 0.000169931 Sulfoquinovosyldiacylglycerol (n-C16:0) + 2.58591e-05 Sulfoquinovosyldiacylglycerol (n-C16:1) + 3.69415e-06 Sulfoquinovosyldiacylglycerol (n-C18:0) + 1.47766e-05 Sulfoquinovosyldiacylglycerol (n-C18:1) + 1.84708e-05 Sulfoquinovosyldiacylglycerol (n-C18:2) + 0.000118213 Sulfoquinovosyldiacylglycerol (n-C18:3) + 0.000468362 Echinenone => 30 ADP + 30 Phosphate + 0.273906 tRNA(Ala) + 0.138812 tRNA(Asn) + 0.141698 tRNA(Asp) + 0.0963094 tRNA(Arg) + 0.146046 tRNA(Pro) + 0.0307037 tRNA(Cys) + 0.0496129 tRNA(Met) + 0.132617 tRNA(Gln) + 0.167632 tRNA-Glu + 0.318149 tRNA(Gly) + 0.225835 tRNA(Ser) + 0.17988 tRNA(Thr) + 0.0455546 tRNA(His) + 0.142502 tRNA(Lys) + 0.0675473 tRNA(Tyr) + 0.0932313 tRNA(Phe) + 0.0260477 tRNA(Trp) + 0.21298 tRNA(Ile) + 0.31394 tRNA(Leu) + 0.193071 tRNA(Val)  (cytosol)

28. Phosphatidate phosphatase (n-C16:1) (rxn09066), EC 3.1.3.4
   H2O + 1,2-dihexadec-9-enoyl-sn-glycerol 3-phosphate => H+ + Phosphate + 1,2-Diacyl-sn-glycerol dihexadec-9-enoyl  (cytosol)
   Genes: PCC8801_4382

29. Galactosyltransferase (n-C16:1) (GaT_161), EC 2.4.1.6
   UDP-galactose + 1,2-Diacyl-sn-glycerol dihexadec-9-enoyl => H+ + UDP + 1,2-Diacyl-3-beta-D-galactosyl-sn-glycerol (n-C16:1)  (cytosol)
   Genes: PCC8801_2385

30. Digalactosyldiacylglycerol synthase (n-C16:1) (DGaS_161), EC 2.4.1.241
   UDP-galactose + 1,2-Diacyl-3-beta-D-galactosyl-sn-glycerol (n-C16:1) => UDP + Digalactosyl-diacylglycerol(n-C16:1)  (cytosol)
   Genes: PCC8801_2385

31. diacylglycerol kinase (n-C16:1) (rxn08298), EC 2.7.1.107
   ATP + 1,2-Diacyl-sn-glycerol dihexadec-9-enoyl => ADP + 1,2-dihexadec-9-enoyl-sn-glycerol 3-phosphate  (cytosol)
   Genes: PCC8801_2274

32. Sulfoquinovosyltransferase (n-C16:1) (SQVT_161), EC 2.4.1.-
   H2O + UDP-6-sulfoquinovose + 1,2-Diacyl-sn-glycerol dihexadec-9-enoyl => H+ + UDP + Sulfoquinovosyldiacylglycerol (n-C16:1)  (cytosol)
   Genes: PCC8801_3612

33. glycerol-3-phosphate acyltransferase (C16:1) (rxn08550), EC 2.3.1.15
   Hexadecenoyl-ACP + Glycerol-3-phosphate => ACP + 1-hexadec-9-enoyl-sn-glycerol 3-phosphate  (cytosol)
   Genes: PCC8801_2827

34. Lysophospholipase L1 (2-acylglycerophosphotidate, n-C16:1) (periplasm) (rxn08800), EC 3.1.1.5
   H2O + 1-hexadec-9-enoyl-sn-glycerol 3-phosphate <=> H+ + Glycerol-3-phosphate + hexadecenoate  (cytosol)
   Genes: PCC8801_3417

35. glycerol-3-phosphate acyltransferase (C18:2) (G3P_AT182), EC 2.3.1.15
   Glycerol-3-phosphate + Octadecynoyl-ACP => ACP + 1-octadec-9-12-dienoyl-sn-glycerol 3-phosphate  (cytosol)
   Genes: PCC8801_2827

36. Linoleoyl-G3P O-acyltransferase (n-C18:2) (AG3P_OAT182), EC 2.3.1.51
   Octadecynoyl-ACP + 1-octadec-9-12-dienoyl-sn-glycerol 3-phosphate => ACP + 1,2-dioctadec-9-12-dienoyl-sn-glycerol 3-phosphate  (cytosol)
   Genes: PCC8801_1274

37. CDP-diacylglycerol synthetase (n-C18:2) (CDGS_182), EC 2.7.7.41
   CTP + 1,2-dioctadec-9-12-dienoyl-sn-glycerol 3-phosphate => PPi + CDP-1,2-dioctadec-9-12-dienoylglycerol  (cytosol)
   Genes: PCC8801_2232

38. Phosphatidylglycerol synthase (n-C16:0) (PGPS_182), EC 2.7.8.5
   Glycerol-3-phosphate + CDP-1,2-dioctadec-9-12-dienoylglycerol => Phosphatidylglycerophosphate (dioctadec-9-12-dienoyl, n-C18:2) + CMP  (cytosol)
   Genes: PCC8801_3833

39. phosphatidylglycerol phosphate phosphatase (n-C18:2) (PGP_Phos182), EC 3.1.3.27
   H2O + Phosphatidylglycerophosphate (dioctadec-9-12-dienoyl, n-C18:2) => H+ + Phosphate + Phosphatidylglycerol (dioctadec-9-12-dienoyl, n-C18:2)  (cytosol)
   Genes: PCC8801_0746

40. Phosphatidate phosphatase (n-C18:2) (P_Phos182), EC 3.1.3.4
   H2O + 1,2-dioctadec-9-12-dienoyl-sn-glycerol 3-phosphate => H+ + Phosphate + cp_DLiGl  (cytosol)
   Genes: PCC8801_4382

41. diacylglycerol kinase (n-C18:2) (DAGK182), EC 2.7.1.107
   ATP + cp_DLiGl => ADP + 1,2-dioctadec-9-12-dienoyl-sn-glycerol 3-phosphate  (cytosol)
   Genes: PCC8801_2274

42. Galactosyltransferase (n-C18:2) (GaT_182), EC 2.4.1.6
   UDP-galactose + cp_DLiGl => H+ + UDP + 1,2-Diacyl-3-beta-D-galactosyl-sn-glycerol (n-C18:2)  (cytosol)
   Genes: PCC8801_2385

43. Digalactosyldiacylglycerol synthase (n-C18:2) (DGaS_182), EC 2.4.1.241
   UDP-galactose + 1,2-Diacyl-3-beta-D-galactosyl-sn-glycerol (n-C18:2) => UDP + Digalactosyl-diacylglycerol(n-C18:2)  (cytosol)
   Genes: PCC8801_2385

44. Sulfoquinovosyltransferase (n-C18:2) (SQVT_182), EC 2.4.1.-
   H2O + UDP-6-sulfoquinovose + cp_DLiGl => H+ + UDP + Sulfoquinovosyldiacylglycerol (n-C18:2)  (cytosol)
   Genes: PCC8801_3612

45. glycerol-3-phosphate acyltransferase (C18:3) (G3P_AT183), EC 2.3.1.15
   Glycerol-3-phosphate + alpha-Linolenoyl-ACP => ACP + 1-octadec-9-12-15-trienoyl-sn-glycerol 3-phosphate  (cytosol)
   Genes: PCC8801_2827

46. Linolenoyl-G3P O-acyltransferase (n-C18:3) (AG3P_OAT183), EC 2.3.1.51
   alpha-Linolenoyl-ACP + 1-octadec-9-12-15-trienoyl-sn-glycerol 3-phosphate => ACP + 1,2-dioctadec-9-12-15-trienoyl-sn-glycerol 3-phosphate  (cytosol)
   Genes: PCC8801_1274

47. CDP-diacylglycerol synthetase (n-C18:3) (CDGS_183), EC 2.7.7.41
   CTP + 1,2-dioctadec-9-12-15-trienoyl-sn-glycerol 3-phosphate => PPi + CDP-1,2-dioctadec-9-12-15-trienoylglycerol  (cytosol)
   Genes: PCC8801_2232

48. Phosphatidylglycerol synthase (n-C16:0) (PGPS_183), EC 2.7.8.5
   Glycerol-3-phosphate + CDP-1,2-dioctadec-9-12-15-trienoylglycerol => Phosphatidylglycerophosphate (dioctadec-9-12-15-trienoyl, n-C18:3) + CMP  (cytosol)
   Genes: PCC8801_3833

49. phosphatidylglycerol phosphate phosphatase (n-C18:3) (PGP_Phos183), EC 3.1.3.27
   H2O + Phosphatidylglycerophosphate (dioctadec-9-12-15-trienoyl, n-C18:3) => H+ + Phosphate + Phosphatidylglycerol (dioctadec-9-12-15-trienoyl, n-C18:3)  (cytosol)
   Genes: PCC8801_0746

50. Phosphatidate phosphatase (n-C18:3) (P_Phos183), EC 3.1.3.4
   H2O + 1,2-dioctadec-9-12-15-trienoyl-sn-glycerol 3-phosphate => H+ + Phosphate + cp_DaLGl  (cytosol)
   Genes: PCC8801_4382

51. diacylglycerol kinase (n-C18:3) (DAGK183), EC 2.7.1.107
   ATP + cp_DaLGl => ADP + 1,2-dioctadec-9-12-15-trienoyl-sn-glycerol 3-phosphate  (cytosol)
   Genes: PCC8801_2274

52. Galactosyltransferase (n-C18:3) (GaT_183), EC 2.4.1.6
   UDP-galactose + cp_DaLGl => H+ + UDP + 1,2-Diacyl-3-beta-D-galactosyl-sn-glycerol (n-C18:3)  (cytosol)
   Genes: PCC8801_2385

53. Digalactosyldiacylglycerol synthase (n-C18:3) (DGaS_183), EC 2.4.1.241
   UDP-galactose + 1,2-Diacyl-3-beta-D-galactosyl-sn-glycerol (n-C18:3) => UDP + Digalactosyl-diacylglycerol(n-C18:3)  (cytosol)
   Genes: PCC8801_2385

54. Sulfoquinovosyltransferase (n-C18:3) (SQVT_183), EC 2.4.1.-
   H2O + UDP-6-sulfoquinovose + cp_DaLGl => H+ + UDP + Sulfoquinovosyldiacylglycerol (n-C18:3)  (cytosol)
   Genes: PCC8801_3612

55. glycerol-3-phosphate acyltransferase (C14:0) (rxn08547), EC 2.3.1.15
   Myristoyl-ACP + Glycerol-3-phosphate => ACP + 1-tetradecanoyl-sn-glycerol 3-phosphate  (cytosol)
   Genes: PCC8801_2827

56. 1-tetradecanoyl-sn-glycerol 3-phosphate O-acyltransferase (n-C14:0) (rxn08084), EC 2.3.1.51
   Myristoyl-ACP + 1-tetradecanoyl-sn-glycerol 3-phosphate => ACP + 1,2-ditetradecanoyl-sn-glycerol 3-phosphate  (cytosol)
   Genes: PCC8801_1274

57. CDP-diacylglycerol synthetase (n-C14:0) (rxn08307), EC 2.7.7.41
   CTP + 1,2-ditetradecanoyl-sn-glycerol 3-phosphate <=> PPi + CDP-1,2-ditetradecanoylglycerol  (cytosol)
   Genes: PCC8801_2232

58. Phosphatidylglycerol synthase (n-C14:0) (rxn09109), EC 2.7.8.5
   Glycerol-3-phosphate + CDP-1,2-ditetradecanoylglycerol <=> CMP + Phosphatidylglycerophosphate ditetradecanoyl  (cytosol)
   Genes: PCC8801_3833

59. phosphatidylglycerol phosphate phosphatase (n-C14:0) (rxn09102), EC 3.1.3.27
   H2O + Phosphatidylglycerophosphate ditetradecanoyl => H+ + Phosphate + Phosphatidylglycerol ditetradecanoyl  (cytosol)
   Genes: PCC8801_0746

60. Phosphatidate phosphatase (n-C14:0) (rxn09063), EC 3.1.3.4
   H2O + 1,2-ditetradecanoyl-sn-glycerol 3-phosphate => H+ + Phosphate + 1,2-Diacyl-sn-glycerol ditetradecanoyl  (cytosol)
   Genes: PCC8801_4382

61. Galactosyltransferase (n-C14:0) (GaT_140), EC 2.4.1.6
   UDP-galactose + 1,2-Diacyl-sn-glycerol ditetradecanoyl => H+ + UDP + 1,2-Diacyl-3-beta-D-galactosyl-sn-glycerol (n-C14)  (cytosol)
   Genes: PCC8801_2385

62. Digalactosyldiacylglycerol synthase (n-C14:0) (DGaS_140), EC 2.4.1.241
   UDP-galactose + 1,2-Diacyl-3-beta-D-galactosyl-sn-glycerol (n-C14) => UDP + Digalactosyl-diacylglycerol(n-C14)  (cytosol)
   Genes: PCC8801_2385

63. diacylglycerol kinase (n-C14:0) (rxn08295), EC 2.7.1.107
   ATP + 1,2-Diacyl-sn-glycerol ditetradecanoyl => ADP + 1,2-ditetradecanoyl-sn-glycerol 3-phosphate  (cytosol)
   Genes: PCC8801_2274

64. Sulfoquinovosyltransferase (n-C14:0) (SQVT_140), EC 2.4.1.-
   H2O + UDP-6-sulfoquinovose + 1,2-Diacyl-sn-glycerol ditetradecanoyl => H+ + UDP + Sulfoquinovosyldiacylglycerol (n-C14:0)  (cytosol)
   Genes: PCC8801_3612

65. myristoyl-1-acylglycerol-3-phosphate O-acyltransferase (rxn10212), EC 2.3.1.51
   1-tetradecanoyl-sn-glycerol 3-phosphate + Myristoyl-CoA => CoA + 1,2-ditetradecanoyl-sn-glycerol 3-phosphate  (cytosol)
   Genes: PCC8801_1274

66. Lysophospholipase L1 (2-acylglycerophosphotidate, n-C14:0) (periplasm) (rxn08797), EC 3.1.1.5
   H2O + 1-tetradecanoyl-sn-glycerol 3-phosphate <=> H+ + Glycerol-3-phosphate + Myristic acid  (cytosol)
   Genes: PCC8801_3417

67. glycerol-3-phosphate acyltransferase (C16:0) (rxn08549), EC 2.3.1.15
   hexadecanoyl-acp + Glycerol-3-phosphate => ACP + 1-hexadecanoyl-sn-glycerol 3-phosphate  (cytosol)
   Genes: PCC8801_2827

68. 1-hexadecanoyl-sn-glycerol 3-phosphate O-acyltransferase (n-C16:0) (rxn08086), EC 2.3.1.51
   hexadecanoyl-acp + 1-hexadecanoyl-sn-glycerol 3-phosphate => ACP + 1,2-dihexadecanoyl-sn-glycerol 3-phosphate  (cytosol)
   Genes: PCC8801_1274

69. CDP-diacylglycerol synthetase (n-C16:0) (rxn08309), EC 2.7.7.41
   CTP + 1,2-dihexadecanoyl-sn-glycerol 3-phosphate => PPi + CDP-1,2-dihexadecanoylglycerol  (cytosol)
   Genes: PCC8801_2232

70. Phosphatidylglycerol synthase (n-C16:0) (rxn09111), EC 2.7.8.5
   Glycerol-3-phosphate + CDP-1,2-dihexadecanoylglycerol => CMP + Phosphatidylglycerophosphate dihexadecanoyl  (cytosol)
   Genes: PCC8801_3833

71. phosphatidylglycerol phosphate phosphatase (n-C16:0) (rxn09104), EC 3.1.3.27
   H2O + Phosphatidylglycerophosphate dihexadecanoyl => H+ + Phosphate + Phosphatidylglycerol dihexadecanoyl  (cytosol)
   Genes: PCC8801_0746

72. Phosphatidate phosphatase (n-C16:0) (rxn09065), EC 3.1.3.4
   H2O + 1,2-dihexadecanoyl-sn-glycerol 3-phosphate => H+ + Phosphate + 1,2-Diacyl-sn-glycerol dihexadecanoyl  (cytosol)
   Genes: PCC8801_4382

73. Galactosyltransferase (n-C16:0) (GaT_160), EC 2.4.1.6
   UDP-galactose + 1,2-Diacyl-sn-glycerol dihexadecanoyl => H+ + UDP + 1,2-Diacyl-3-beta-D-galactosyl-sn-glycerol (n-C16)  (cytosol)
   Genes: PCC8801_2385

74. Digalactosyldiacylglycerol synthase (n-C16:0) (DGaS_160), EC 2.4.1.241
   UDP-galactose + 1,2-Diacyl-3-beta-D-galactosyl-sn-glycerol (n-C16) => UDP + Digalactosyl-diacylglycerol(n-C16)  (cytosol)
   Genes: PCC8801_2385

75. diacylglycerol kinase (n-C16:0) (rxn08297), EC 2.7.1.107
   ATP + 1,2-Diacyl-sn-glycerol dihexadecanoyl => ADP + 1,2-dihexadecanoyl-sn-glycerol 3-phosphate  (cytosol)
   Genes: PCC8801_2274

76. Sulfoquinovosyltransferase (n-C16:0) (SQVT_160), EC 2.4.1.-
   H2O + UDP-6-sulfoquinovose + 1,2-Diacyl-sn-glycerol dihexadecanoyl => H+ + UDP + Sulfoquinovosyldiacylglycerol (n-C16:0)  (cytosol)
   Genes: PCC8801_3612

77. Lysophospholipase L1 (2-acylglycerophosphotidate, n-C16:0) (periplasm) (rxn08799), EC 3.1.1.5
   H2O + 1-hexadecanoyl-sn-glycerol 3-phosphate <=> H+ + Glycerol-3-phosphate + Palmitate  (cytosol)
   Genes: PCC8801_3417

78. glycerol-3-phosphate acyltransferase (C18:0) (rxn08551_mod), EC 2.3.1.15
   Stearoyl-[acyl-carrier protein] + Glycerol-3-phosphate => ACP + 1-octadecanoyl-sn-glycerol 3-phosphate  (cytosol)
   Genes: PCC8801_2827

79. 1-octadecanoyl-sn-glycerol 3-phosphate O-acyltransferase (n-C18:0) (rxn08088_mod), EC 2.3.1.51
   Stearoyl-[acyl-carrier protein] + 1-octadecanoyl-sn-glycerol 3-phosphate => ACP + 1,2-dioctadecanoyl-sn-glycerol 3-phosphate  (cytosol)
   Genes: PCC8801_1274

80. CDP-diacylglycerol synthetase (n-C18:0) (rxn08311), EC 2.7.7.41
   CTP + 1,2-dioctadecanoyl-sn-glycerol 3-phosphate => PPi + CDP-1,2-dioctadecanoylglycerol  (cytosol)
   Genes: PCC8801_2232

81. Phosphatidylglycerol synthase (n-C18:0) (rxn09113), EC 2.7.8.5
   Glycerol-3-phosphate + CDP-1,2-dioctadecanoylglycerol => CMP + Phosphatidylglycerophosphate dioctadecanoyl  (cytosol)
   Genes: PCC8801_3833

82. phosphatidylglycerol phosphate phosphatase (n-C18:0) (rxn09106), EC 3.1.3.27
   H2O + Phosphatidylglycerophosphate dioctadecanoyl => H+ + Phosphate + Phosphatidylglycerol dioctadecanoyl  (cytosol)
   Genes: PCC8801_0746

83. Phosphatidate phosphatase (n-C18:0) (rxn09067), EC 3.1.3.4
   H2O + 1,2-dioctadecanoyl-sn-glycerol 3-phosphate => H+ + Phosphate + 1,2-Diacyl-sn-glycerol dioctadecanoyl  (cytosol)
   Genes: PCC8801_4382

84. Galactosyltransferase (n-C18:0) (GaT_180), EC 2.4.1.6
   UDP-galactose + 1,2-Diacyl-sn-glycerol dioctadecanoyl => H+ + UDP + 1,2-Diacyl-3-beta-D-galactosyl-sn-glycerol (n-C18:0)  (cytosol)
   Genes: PCC8801_2385

85. Digalactosyldiacylglycerol synthase (n-C18:0) (DGaS_180), EC 2.4.1.241
   UDP-galactose + 1,2-Diacyl-3-beta-D-galactosyl-sn-glycerol (n-C18:0) => UDP + Digalactosyl-diacylglycerol(n-C18:0)  (cytosol)
   Genes: PCC8801_2385

86. diacylglycerol kinase (n-C18:0) (rxn08299), EC 2.7.1.107
   ATP + 1,2-Diacyl-sn-glycerol dioctadecanoyl => ADP + 1,2-dioctadecanoyl-sn-glycerol 3-phosphate  (cytosol)
   Genes: PCC8801_2274

87. Sulfoquinovosyltransferase (n-C18:0) (SQVT_180), EC 2.4.1.-
   H2O + UDP-6-sulfoquinovose + 1,2-Diacyl-sn-glycerol dioctadecanoyl => H+ + UDP + Sulfoquinovosyldiacylglycerol (n-C18:0)  (cytosol)
   Genes: PCC8801_3612

88. Lysophospholipase L1 (2-acylglycerophosphotidate, n-C18:0) (periplasm) (rxn08801), EC 3.1.1.5
   H2O + 1-octadecanoyl-sn-glycerol 3-phosphate <=> H+ + Glycerol-3-phosphate + ocdca  (cytosol)
   Genes: PCC8801_3417

89. glycerol-3-phosphate acyltransferase (C18:1) (rxn08552), EC 2.3.1.15
   Octadecenoyl-ACP + Glycerol-3-phosphate => ACP + 1-octadec-11-enoyl-sn-glycerol 3-phosphate  (cytosol)
   Genes: PCC8801_2827

90. 1-octadec-7-enoyl-sn-glycerol 3-phosphate O-acyltransferase (n-C18:1) (rxn08089), EC 2.3.1.51
   Octadecenoyl-ACP + 1-octadec-11-enoyl-sn-glycerol 3-phosphate => ACP + 1,2-dioctadec-11-enoyl-sn-glycerol 3-phosphate  (cytosol)
   Genes: PCC8801_1274

91. CDP-diacylglycerol synthetase (n-C18:1) (rxn08312), EC 2.7.7.41
   CTP + 1,2-dioctadec-11-enoyl-sn-glycerol 3-phosphate => PPi + CDP-1,2-dioctadec-11-enoylglycerol  (cytosol)
   Genes: PCC8801_2232

92. Phosphatidylglycerol synthase (n-C18:1) (rxn09114), EC 2.7.8.5
   Glycerol-3-phosphate + CDP-1,2-dioctadec-11-enoylglycerol => CMP + Phosphatidylglycerophosphate dioctadec-11-enoyl  (cytosol)
   Genes: PCC8801_3833

93. phosphatidylglycerol phosphate phosphatase (n-C18:1) (rxn09107), EC 3.1.3.27
   H2O + Phosphatidylglycerophosphate dioctadec-11-enoyl => H+ + Phosphate + Phosphatidylglycerol dioctadec-11-enoyl  (cytosol)
   Genes: PCC8801_0746

94. Phosphatidate phosphatase (n-C18:1) (rxn09068), EC 3.1.3.4
   H2O + 1,2-dioctadec-11-enoyl-sn-glycerol 3-phosphate => H+ + Phosphate + 1,2-Diacyl-sn-glycerol dioctadec-11-enoyl  (cytosol)
   Genes: PCC8801_4382

95. Galactosyltransferase (n-C18:1) (GaT_181), EC 2.4.1.6
   UDP-galactose + 1,2-Diacyl-sn-glycerol dioctadec-11-enoyl => H+ + UDP + 1,2-Diacyl-3-beta-D-galactosyl-sn-glycerol (n-C18:1)  (cytosol)
   Genes: PCC8801_2385

96. Digalactosyldiacylglycerol synthase (n-C18:1) (DGaS_181), EC 2.4.1.241
   UDP-galactose + 1,2-Diacyl-3-beta-D-galactosyl-sn-glycerol (n-C18:1) => UDP + Digalactosyl-diacylglycerol(n-C18:1)  (cytosol)
   Genes: PCC8801_2385

97. diacylglycerol kinase (n-C18:1) (rxn08300), EC 2.7.1.107
   ATP + 1,2-Diacyl-sn-glycerol dioctadec-11-enoyl => ADP + 1,2-dioctadec-11-enoyl-sn-glycerol 3-phosphate  (cytosol)
   Genes: PCC8801_2274

98. Sulfoquinovosyltransferase (n-C18:1) (SQVT_181), EC 2.4.1.-
   H2O + UDP-6-sulfoquinovose + 1,2-Diacyl-sn-glycerol dioctadec-11-enoyl => H+ + UDP + Sulfoquinovosyldiacylglycerol (n-C18:1)  (cytosol)
   Genes: PCC8801_3612

99. Lysophospholipase L1 (2-acylglycerophosphotidate, n-C18:1) (periplasm) (rxn08802), EC 3.1.1.5
   H2O + 1-octadec-11-enoyl-sn-glycerol 3-phosphate <=> H+ + Glycerol-3-phosphate + octadecenoate  (cytosol)
   Genes: PCC8801_3417

100. myristoyl-glycerol-3-phosphate O-acyltransferase (rxn10203), EC 2.3.1.15
   Glycerol-3-phosphate + Myristoyl-CoA => CoA + 1-tetradecanoyl-sn-glycerol 3-phosphate  (cytosol)
   Genes: PCC8801_1806 and PCC8801_2827

101. Lysophospholipase L1 (2-acylglycerophosphotidate, n-C12:0) (periplasm) (rxn08796), EC 3.1.1.5
   H2O + 1-dodecanoyl-sn-glycerol 3-phosphate <=> H+ + Glycerol-3-phosphate + ddca  (cytosol)
   Genes: PCC8801_3417

102. Lysophospholipase L2 (2-acylglycerophosphotidate, n-C12:0) (rxn08817), EC 3.1.1.5
   H2O + 2-dodecanoyl-sn-glycerol 3-phosphate <=> H+ + Glycerol-3-phosphate + ddca  (cytosol)
   Genes: PCC8801_3417

103. Lysophospholipase L2 (2-acylglycerophosphotidate, n-C14:0) (rxn08818), EC 3.1.1.5
   H2O + 2-tetradecanoyl-sn-glycerol 3-phosphate <=> H+ + Glycerol-3-phosphate + Myristic acid  (cytosol)
   Genes: PCC8801_3417

104. Lysophospholipase L2 (2-acylglycerophosphotidate, n-C16:0) (rxn08820), EC 3.1.1.5
   H2O + 2-hexadecanoyl-sn-glycerol 3-phosphate <=> H+ + Glycerol-3-phosphate + Palmitate  (cytosol)
   Genes: PCC8801_3417